Category: Treatment related secondary malignancy
Organism: Homo sapiens
Source: DisGeNet, disease

Members (6):
1. CSF3, DAPK1, GSTM1, PML, RAD9A, RARA